Organism: Homo sapiens

Regulation collected from pathway and interaction resources:
- AR (Androgen receptor) regulates transcription of [this gene product] [HTRIdb; PMID 20610535]

Intercellular roles and location: intracellular

Target: GK5
Identifier: Q6ZS86
Protein name: Glycerol kinase 5